# hsa-miR-132-3p

Organism: Mus musculus
Source: miRTarBase
Content: experimentally tested microRNA to target interactions; genes are those of the organism named

Repressed targets with strong evidence (2):
- Mecp2 (methyl CpG binding protein 2): Immunoblot, Immunohistochemistry, Luciferase reporter assay, Microarray, qRT-PCR, Western blot; PMID 20010955
- Foxo3 (forkhead box O3): Luciferase reporter assay, Western blotting, qRT-PCR; PMID 33408288

Weak evidence from HITS-CLIP聽, PMID 24038734 (1):
- Vmp1 (vacuole membrane protein 1)
